A compound

Properties
* Formula: C15H12O5
* Exact mass: 272.0685
* Mol weight: 272.25

Reactions
* this compound <=> Daidzein + H2O (R07317, EC 4.2.1.105)
* 7,4'-Dihydroxyflavone + 2 NADPH + 2 H+ + Oxygen <=> this compound + 2 NADP+ + H2O (R07714)
* S-Adenosyl-L-methionine + this compound <=> S-Adenosyl-L-homocysteine + 2,7-Dihydroxy-4'-methoxyisoflavanone (R07722, EC 2.1.1.212)
* Liquiritigenin + Oxygen + [Reduced NADPH---hemoprotein reductase] <=> this compound + H2O + [Oxidized NADPH---hemoprotein reductase] (R07777, EC 1.14.14.87)

Pathways
* Isoflavonoid biosynthesis (map00943)
* Metabolic pathways (map01100)
* Biosynthesis of secondary metabolites (map01110)

Modules
* Isoflavone biosynthesis, liquiritigenin/naringenin => daidzein/genistein (M00941)

Classification
* Lipids > PK  Polyketides > PK12 Flavonoids > PK1205 Isoflavonoids
* Phytochemical compounds > Flavonoids > Isoflavonoids > Isoflavanones

The compound described above: 2,7,4'-Trihydroxyisoflavanone
KEGG compound C15567
Also called: 2,4',7-Trihydroxyisoflavanone

Cross-references
* PubChem: 17396559
* ChEBI: 52047
* J-GLOBAL: J1.865.655H
